JLP2 (SGD:S000004739)
GO-CAM causal activity model. Organism: Saccharomyces cerevisiae S288C.

Annotated activities:
- JLP2 has no recorded biological process [GO_REF:0000015]
- JLP2 has no recorded molecular function [GO_REF:0000015]
Other statements:
- JLP2 (located in cytoplasm) [PMID 14562095]